RHEA:29223: menaquinone-8 + sn-glycerol 3-phosphate = menaquinol-8 + dihydroxyacetone phosphate

Left side:
- menaquinone-8: CHEBI:44027; formula C51H72O2, charge 0; SMILES CC(C)=CCC/C(C)=C/CC/C(C)=C/CC/C(C)=C/CC/C(C)=C/CC/C(C)=C/CC/C(C)=C/CC/C(C)=C/CC1=C(C)C(=O)c2ccccc2C1=O
- sn-glycerol 3-phosphate [sn-glycerol 3-phosphate(2−)]: CHEBI:57597; formula C3H7O6P, charge -2; SMILES O=P([O-])([O-])OC[C@H](O)CO
Right side:
- menaquinol-8: CHEBI:61684; formula C51H74O2, charge 0; SMILES CC(C)=CCC/C(C)=C/CC/C(C)=C/CC/C(C)=C/CC/C(C)=C/CC/C(C)=C/CC/C(C)=C/CC/C(C)=C/Cc1c(C)c(O)c2ccccc2c1O
- dihydroxyacetone phosphate [glycerone phosphate(2−)]: CHEBI:57642; formula C3H5O6P, charge -2; SMILES O=C(CO)COP(=O)([O-])[O-]
Reaction SMILES (left to right): CC(C)=CCC/C(C)=C/CC/C(C)=C/CC/C(C)=C/CC/C(C)=C/CC/C(C)=C/CC/C(C)=C/CC/C(C)=C/C/C1=C(\C)C(=O)C2=CC=CC=C2C1=O.O=P([O-])([O-])OC[C@H](O)CO>>CC(C)=CCC/C(C)=C/CC/C(C)=C/CC/C(C)=C/CC/C(C)=C/CC/C(C)=C/CC/C(C)=C/CC/C(C)=C/CC1=C(O)C2=CC=CC=C2C(O)=C1C.O=C(CO)COP(=O)([O-])[O-]
Status: approved, chemically balanced.
Gene Ontology function: GO:0004368 glycerol-3-phosphate dehydrogenase (quinone) activity
Specific form of: a menaquinone + sn-glycerol 3-phosphate = a menaquinol + dihydroxyacetone phosphate (RHEA:29219)
